vanillate monooxygenase
Rhea reaction RHEA:13021

Enzyme classification: EC 1.14.13.82, vanillate monooxygenase
Equation: vanillate + NADH + O2 + H(+) = 3,4-dihydroxybenzoate + formaldehyde + NAD(+) + H2O
Left side:
- vanillate: CHEBI:16632; formula C8H7O4, charge -1; SMILES COc1cc(C(=O)[O-])ccc1O
- NADH [NADH(2−)]: CHEBI:57945; formula C21H27N7O14P2, charge -2; SMILES NC(=O)C1=CN([C@@H]2O[C@H](COP(=O)([O-])OP(=O)([O-])OC[C@H]3O[C@@H](n4cnc5c(N)ncnc54)[C@H](O)[C@@H]3O)[C@@H](O)[C@H]2O)C=CC1
- O2 [dioxygen]: CHEBI:15379; formula O2, charge 0; SMILES O=O
- H(+) [hydron]: CHEBI:15378; formula H, charge 1; SMILES [H+]
Right side:
- 3,4-dihydroxybenzoate: CHEBI:36241; formula C7H5O4, charge -1; SMILES O=C([O-])c1ccc(O)c(O)c1
- formaldehyde: CHEBI:16842; formula CH2O, charge 0; SMILES C=O
- NAD(+) [NAD(1−)]: CHEBI:57540; formula C21H26N7O14P2, charge -1; SMILES NC(=O)c1ccc[n+]([C@@H]2O[C@H](COP(=O)([O-])OP(=O)([O-])OC[C@H]3O[C@@H](n4cnc5c(N)ncnc54)[C@H](O)[C@@H]3O)[C@@H](O)[C@H]2O)c1
- H2O [water]: CHEBI:15377; formula H2O, charge 0; SMILES O
Reaction SMILES (left to right): COC1=CC(C(=O)[O-])=CC=C1O.NC(=O)C1=CN([C@@H]2O[C@H](COP(=O)([O-])OP(=O)([O-])OC[C@H]3O[C@@H](N4C=NC5=C4N=CN=C5N)[C@H](O)[C@@H]3O)[C@@H](O)[C@H]2O)C=CC1.O=O.[H+]>>O=C([O-])C1=CC(O)=C(O)C=C1.[H]C([H])=O.NC(=O)C1=CC=C[N+]([C@@H]2O[C@H](COP(=O)([O-])OP(=O)([O-])OC[C@H]3O[C@@H](N4C=NC5=C4N=CN=C5N)[C@H](O)[C@@H]3O)[C@@H](O)[C@H]2O)=C1.[H]O[H]
Status: approved, chemically balanced.
Gene Ontology function: GO:0018489 vanillate monooxygenase activity
Cross-references: MetaCyc RXN-10891; KEGG R05274

Enzymes curated in Swiss-Prot (3 proteins, 3 organisms):
- Rhodococcus jostii (strain RHA1): vanA, Vanillate O-demethylase oxygenase subunit (C0HMM3; experimental; PMID:22057861)
- Pseudomonas sp. (strain ATCC 19151): vanA, Vanillate O-demethylase oxygenase subunit (P12609)
- Pseudomonas sp. (strain HR199 / DSM 7063): vanA, Vanillate O-demethylase oxygenase subunit (O05616)

Literature: PMID:9098058, PMID:3170489
